Mta3 (MGI:MGI:2151172)
GO-CAM causal activity model. Organism: Mus musculus.

Annotated activities:
- Mta3 acts causally upstream of or within positive regulation of G2/M transition of mitotic cell cycle [mutant phenotype: PMID 22075476]
- Mta3 acts causally upstream of or within positive regulation of cell population proliferation [mutant phenotype: PMID 22075476]
- Mta3 has protein binding; input Rad21; occurs in ovary [physical interaction: PMID 22075476]
- Mta3 has protein binding; input Chd4 [physical interaction: PMID 22075476]
- Mta3 has protein binding; input Hdac1 [physical interaction: PMID 22075476]
- Mta3 has protein-containing complex binding; input NuRD complex; occurs in granulosa cell; occurs in ovary stratum granulosum [direct assay: PMID 22075476]
- Mta3 has protein-containing complex binding; input cohesin complex; occurs in ovary [direct assay: PMID 22075476]
Other statements:
- Mta3 (located in cytoplasm) [direct assay: PMID 11483358]
- Mta3 (located in nucleus (part of 2-cell stage embryo; part of early embryonic cell (metazoa))) [direct assay: PMID 20720167]
- Mta3 (located in nucleus (part of early embryonic cell (metazoa); part of 1-cell stage embryo)) [direct assay: PMID 20720167]
- Mta3 (located in nucleus (part of early embryonic cell (metazoa); part of 4-8 cell stage embryo)) [direct assay: PMID 20720167]
- Mta3 (located in nucleus (part of ovary stratum granulosum; part of granulosa cell)) [direct assay: PMID 22075476]
- Mta3 (located in nucleus) [direct assay: PMID 22770845]